Redox regulation of metabolism and bioenergetics
Oxidative Stress: Signaling Pathways, Biological Functions, and Disease. Sixuan Liu, et al. MedComm (2020). 2025 Jul;6(7). PMC12209598, F2

Redox regulation of metabolism and bioenergetics. Mitochondria are essential for aerobic respiration and ATP synthesis through oxidative phosphorylation, facilitated by the ETC, which consists of four core complexes (I, II, III, and IV) and coenzyme Q (CoQ). Electrons from nicotinamide adenine dinucleotide [reduced form] (NADH) and flavine adenine dinucleotide, reduced (FADH2) are sequentially transferred through these complexes, ultimately reducing oxygen to form water; however, electron leakage at complex I and III can lead to the generation of ROS such as O2•− and H2O2. ROS produced by complex III can stabilize the transcription factor HIF1α, enhancing cellular adaptation to hypoxic conditions. The intracellular antioxidant system, comprising enzymatic antioxidants such as SOD, CAT, plays a critical role in mitigating excess ROS and maintaining redox balance. Additionally, the activity of ETC complexes and the regulation of mitochondrial dynamics through fission and fusion events are pivotal in modulating ROS production. Beyond their role in ROS generation, these reactive species are vital in regulating mitochondrial energy metabolism by activating or inhibiting pathways, such as AMPK and various metabolic processes, thereby influencing the tricarboxylic acid cycle (TCA cycle), fatty acid β‐oxidation, and mitochondrial biogenesis. Together, these mechanisms are crucial for maintaining mitochondrial function and optimizing cellular energy homeostasis. This figure was created with BioRender (https://biorender.com/)

Candidate Homo sapiens genes, from OCR of the figure and alias matching: SYK, BCR, MPO, KEAP1, ATM, MIF, MTOR, NLRP3, DGAT1
